Protoporphyrin-IX biosynthesis in Alkaliphilus oremlandii (strain OhILAs) (Clostridium oremlandii (strain OhILAs))

Class: Porphyrin-containing compound metabolism

Sub-pathway: 5-aminolevulinate from L-glutamyl-tRNA(Glu)
Step 1 of 2: Glutamyl-tRNA reductase, gene hemA (Clos_1324), UniProt A8MGE1, EC 1.2.1.70
  (S)-4-amino-5-oxopentanoate + tRNA(Glu) + NADP(+) = L-glutamyl-tRNA(Glu) + NADPH + H(+) [RHEA:12344]
  Function: Catalyzes the NADPH-dependent reduction of glutamyl-tRNA(Glu) to glutamate 1-semialdehyde (GSA).
  Evidence for the pathway: by sequence model
Step 2 of 2: Glutamate-1-semialdehyde 2,1-aminomutase, gene hemL (Clos_1330), UniProt A8MGY8, EC 5.4.3.8
  (S)-4-amino-5-oxopentanoate = 5-aminolevulinate [RHEA:14265]
  Cofactors: pyridoxal 5'-phosphate
  Location: Cytoplasm
  Evidence for the pathway: by sequence model

Sub-pathway: coproporphyrinogen-III from 5-aminolevulinate
Step 2 of 4: Porphobilinogen deaminase, gene hemC (Clos_1327), UniProt A8MGE4, EC 2.5.1.61
  4 porphobilinogen + H2O = hydroxymethylbilane + 4 NH4(+) [RHEA:13185]
  Cofactors: dipyrromethane
  Function: Tetrapolymerization of the monopyrrole PBG into the hydroxymethylbilane pre-uroporphyrinogen in several discrete steps.
  Evidence for the pathway: by sequence model
